Pmel (MGI:MGI:98301)
GO-CAM causal activity model. Organism: Mus musculus.

Annotated activities:
- Pmel acts causally upstream of or within melanin biosynthetic process [mutant phenotype: PMID 7665913]
Other statements:
- Pmel (located in melanosome) [direct assay: PMID 11266470]